Pathway figure: Irgm1 controls mitochondrial DamP signaling and IFN-I activation through distinct pathways in somatic and immune cells
Paper: IRGM1, a guardian of mitochondrial DAMP–mediated autoinflammation. Brett A. Kaufman, et al. Nat Immunol. ;22(3):272-273. PMC8607984, F1
Candidate Mus musculus genes, from OCR of the figure and alias matching: Irgm1, Cgas, Tlr7

Caption: In the presence of IRGM1, damaged and IFN-γ-stressed mitochondria are removed by mitophagy, protecting against mitochondrial DAMP–induced interferonopathy and autoinflammatory responses. IRGM1 deficiency in fibroblasts promotes lysosome dysfunction, allowing the cytoplasmic activation of the cGAS–STING pathway by cytosolic mtDNA. By contrast, in bone-marrow-derived macrophages, IRGM1 promotes autophagosome–lysosome fusion to suppress the activation of endosomal TLR7 by mitochondrial DAMPs.
